# (Gal)3 (Glc)1 (GlcA)1 (Man)1 (Rha)1 (*)2
KEGG glycan G11518

Properties
- Composition: (Gal)3 (Glc)1 (GlcA)1 (Man)1 (Rha)1 (*)2

Comment
- About three O-acetyl groups per repeating unit are present at undetermined positions.

Cross-references
- GlyTouCan: G16935RB
- JCGGDB: JCGG-STR016498

References
- Linker A et al. The structure of a polysaccharide from infectious strains of Burkholderia cepacia. Carbohydr Res 335:45-54 (2001) PMID:11553353
